MNXR194754: reaction in the MetaNetX namespace

Reaction: YFH7 + Trinitrophenyl-ATP = Enzyme-ligand complex
Not balanced or not checked.
Compounds:
- YFH7 (MNXM1137187; sabiorkM:31414)
- Trinitrophenyl-ATP (MNXM169301; sabiorkM:20734)
- Enzyme-ligand complex (MNXM162296; sabiorkM:29030)
EC numbers: 2.7.1

The same reaction in each source database:
- SABIO-RK 15289: Trinitrophenyl-ATP + YFH7 = Enzyme-ligand complex
